BioModels BIOMD0000000363: Lee2010_ThrombinActivation_OneForm_minimal

Organism: Eukaryota
Publication: PMID 20435402
Annotated as: GO:0007596

Compartments: compartment (size 1)

Species
- II: initial 1; UniProt P00734 F2
- M: initial 0
- IIa: initial 0; UniProt P00734 F2
- P2: initial 0

Reactions
1. r1: II => M
   rate = compartment * k1 * II
   with k1 = 0.005
2. r2: M => IIa
   rate = compartment * k1 * M
   with k1 = 0.01
3. r3: II => P2
   rate = compartment * k1 * II
   with k1 = 1e-05
4. r4: P2 => IIa
   rate = compartment * k1 * P2
   with k1 = 2.5e-05